Organism: Homo sapiens

Regulation collected from pathway and interaction resources:
Small molecules without a cited paper, each acts on [this gene product]: 4212 [CancerDrugsDB]

Intercellular roles and location: intracellular, transmembrane

Target: UGT1A5
Identifier: P35504
Protein name: UDP-glucuronosyltransferase 1A5